ADP-L-glycero-beta-D-manno-heptose biosynthesis in Histophilus somni (strain 129Pt) (Haemophilus somnus)

Class: Nucleotide-sugar biosynthesis

Sub-pathway: ADP-L-glycero-beta-D-manno-heptose from D-glycero-beta-D-manno-heptose 7-phosphate
Step 1 of 4: Bifunctional protein HldE, gene hldE (HS_0576), UniProt Q0I1X5, EC 2.7.1.167, 2.7.7.70
  D-glycero-beta-D-manno-heptose 7-phosphate + ATP = D-glycero-beta-D-manno-heptose 1,7-bisphosphate + ADP + H(+) [RHEA:27473]
  D-glycero-beta-D-manno-heptose 1-phosphate + ATP + H(+) = ADP-D-glycero-beta-D-manno-heptose + diphosphate [RHEA:27465]
  Evidence for the pathway: by sequence model
Step 3 of 4: Bifunctional protein HldE, gene hldE (HS_0576), UniProt Q0I1X5, EC 2.7.1.167, 2.7.7.70
  D-glycero-beta-D-manno-heptose 7-phosphate + ATP = D-glycero-beta-D-manno-heptose 1,7-bisphosphate + ADP + H(+) [RHEA:27473]
  D-glycero-beta-D-manno-heptose 1-phosphate + ATP + H(+) = ADP-D-glycero-beta-D-manno-heptose + diphosphate [RHEA:27465]
  Evidence for the pathway: by sequence model
Step 4 of 4: ADP-L-glycero-D-manno-heptose-6-epimerase, gene hldD (HS_1613), UniProt Q0I569, EC 5.1.3.20
  ADP-D-glycero-beta-D-manno-heptose = ADP-L-glycero-beta-D-manno-heptose [RHEA:17577]
  Cofactors: NADP(+)
  Evidence for the pathway: by sequence model
